NR1I3: pathway-derived functional interactions
Reactome functional interaction network. Organism: Homo sapiens.

- NR1I3 is acted on by [expression control] HNF4A.
- NR1I3 is functionally linked, without direction, to [same complex, shared input] MED1, NCOR1, NCOR2.